# CYP3A4, cytochrome P450, family 3, subfamily A, polypeptide 4 (Homo sapiens)

Lipid-related gene in the LIPID MAPS Proteome Database (LMP002675). Gene ID 1576. UniProt P08684.

Synonyms: CP33; CP34; CYP3A; CYP3A3; CYPIIIA3; CYPIIIA4; HLP; NF-25; P450C3; P450PCN1
Alternate names: cytochrome P450 3A4; nifedipine oxidase; cytochrome P450 3A3; cytochrome P450 HLp; cytochrome P450-PCN1; cytochrome P450 NF-25; albendazole sulfoxidase; quinine 3-monooxygenase; albendazole monooxygenase; P450-III, steroid inducible; glucocorticoid-inducible P450; 1,8-cineole 2-exo-monooxygenase; taurochenodeoxycholate 6-alpha-hydroxylase; cytochrome P450, subfamily IIIA (niphedipine oxidase), polypeptide 3; cytochrome P450, subfamily IIIA (niphedipine oxidase), polypeptide 4
Map Location: 7q21.1
EC Number: 1.14.13.-
Summary: This gene encodes a member of the cytochrome P450 superfamily of enzymes. The cytochrome P450 proteins are monooxygenases that catalyze many reactions involved in drug metabolism and synthesis of cholesterol, steroids and other lipids. This protein localizes to the endoplasmic reticulum and its expression is induced by glucocorticoids and some pharmacological agents. This enzyme is involved in the metabolism of approximately half the drugs in use today, including acetaminophen, codeine, cyclosporin A, diazepam and erythromycin. The enzyme also metabolizes some steroids and carcinogens. This gene is part of a cluster of cytochrome P450 genes on chromosome 7q21.1. Previously another CYP3A gene, CYP3A3, was thought to exist; however, it is now thought that this sequence represents a transcript variant of CYP3A4. Alternatively spliced transcript variants encoding different isoforms have been identified. [provided by RefSeq, Feb 2011]
Catalytic Activity: 1,8-cineole + NADPH + O(2) = 2-exo-hydroxy- 1,8-cineole + NADP(+) + H(2)O.
Catalytic Activity: Albendazole + NADPH + O(2) = albendazole S- oxide + NADP(+) + H(2)O.
Catalytic Activity: Lithocholate + NADPH + O(2) = hyodeoxycholate + NADP(+) + H(2)O.
Catalytic Activity: Quinine + NADPH + O(2) = 3-hydroxyquinine + NADP(+) + H(2)O.
Catalytic Activity: Taurochenodeoxycholate + NADPH + O(2) = taurohyocholate + NADP(+) + H(2)O.
Cofactor: Name=heme; Xref=ChEBI
Function: Cytochromes P450 are a group of heme-thiolate monooxygenases. In liver microsomes, this enzyme is involved in an NADPH-dependent electron transport pathway. It performs a variety of oxidation reactions (e.g. caffeine 8-oxidation, omeprazole sulphoxidation, midazolam 1'-hydroxylation and midazolam 4- hydroxylation) of structurally unrelated compounds, including steroids, fatty acids, and xenobiotics. Acts as a 1,8-cineole 2- exo-monooxygenase. The enzyme also hydroxylates etoposide.
Induction: By glucocorticoids. Also induced to high levels in liver and other tissues by various foreign compounds, including drugs, pesticides, and carcinogens.
Ptm: Polyubiquitinated in the presence of AMFR and UBE2G1 and also STUB1/CHIP and UBE2D1 (in vitro).
Similarity: Belongs to the cytochrome P450 family.
Subcellular Location: Endoplasmic reticulum membrane; Single-pass membrane protein. Microsome membrane; Single-pass membrane protein.
Tissue Specificity: Expressed in prostate and liver. According to some authors, it is not expressed in brain (PubMed:19094056). According to others, weak levels of expression are measured in some brain locations (PubMed:19359404 and PubMed:18545703). Also expressed in epithelium of the small intestine and large intestine, bile duct, nasal mucosa, kidney, adrenal cortex, epithelium of the gastric mucosa with intestinal metaplasia, gallbladder, intercalated ducts of the pancreas, chief cells of the parathyroid and the corpus luteum of the ovary (at protein level). {ECO
KEGG pathways: Chemical carcinogenesis
GO function: albendazole monooxygenase activity (IEA); caffeine oxidase activity (IDA); enzyme binding (IPI); heme binding (IEA); iron ion binding (IDA); monooxygenase activity (ISS); oxidoreductase activity (IDA); oxidoreductase activity, acting on paired donors, with incorporation or reduction of molecular oxygen, reduced flavin or flavoprotein as one donor, and incorporation of one atom of oxygen (IEA); oxygen binding (TAS); quinine 3-monooxygenase activity (IEA); steroid binding (IDA); steroid hydroxylase activity (IMP); taurochenodeoxycholate 6alpha-hydroxylase activity (IEA); testosterone 6-beta-hydroxylase activity (IMP); vitamin D 24-hydroxylase activity (IDA); vitamin D3 25-hydroxylase activity (IDA)
GO process: alkaloid catabolic process (IDA); androgen metabolic process (TAS); calcitriol biosynthetic process from calciol (IDA); drug catabolic process (IDA); drug metabolic process (IDA); exogenous drug catabolic process (IDA); heterocycle metabolic process (IDA); lipid metabolic process (TAS); monoterpenoid metabolic process (IDA); oxidation-reduction process (IDA); oxidative demethylation (IDA); small molecule metabolic process (TAS); steroid catabolic process (IMP); steroid metabolic process (IMP); vitamin D metabolic process (IC); xenobiotic metabolic process (TAS)
GO component: cytoplasm (IDA); endoplasmic reticulum membrane (TAS); integral component of membrane (IEA); intracellular membrane-bounded organelle (TAS)
Domains: Cytochrome P450; Cytochrome P450, E-class, CYP3A; Cytochrome P450, E-class, group II; Cytochrome P450, conserved site